Automatic matches of the figure's words to Homo sapiens gene names (unchecked): CCL2, CXCL2, S100A9, S100A8, CXCL5, CXCL12, CCL7, XBP1, CXCL1, CCR2, CXCR4, CXCR2, MTOR, NLRP3, MYD88, LIF, CX3CR1, PTEN, GAP43, TLR2, TLR4, TLR3, ATF3, CXCL13, ZNF382, SETDB1, HDAC1

Caption: Expression and mechanism of action of chemokine family members in PNI. Macrophages: In macrophages, CXCL1/CXCR2 promotes the expression of NLRP3, thereby facilitating the release of IL- 1β. CCL2/CCR2 activates signaling pathways such as the JAK-STAT and Ras pathways to promote M1 polarization. The activation of CX3 CR1 results in the release of NOX2, which enters damaged axons via endocytosis and is transported to the cell body via retrograde transport through an importin-β1-dynein-dependent mechanism. NOX2 oxidizes PTEN, leading to its inactivation and subsequent activation of the PI3 K‒Akt signaling pathway, thus promoting nerve regeneration
Paper: The dual roles of chemokines in peripheral nerve injury and repair. Fangyuan Wang, et al. Inflamm Regen. 2025;45(NA). PMC11987372, F2
Pathway figure: Expression and mechanism of action of chemokine family members in PNI
